# BRAF mutation
KEGG variant 673v2, Homo sapiens
Type: Gain of function
Gene: BRAF  serine/threonine-protein kinase B-raf isoform 1

Variations
  mutations; OmimVar: 164757

Networks
  MAPK signaling (nt06526)

Diseases
  Noonan syndrome (H01738)
  Cardiofaciocutaneous syndrome (H01745)
  Leopard syndrome (H01984)

Drugs that target it
  Tovorafenib: D12291<US>

References
  Tartaglia M et al. The molecular genetics of RASopathies: An update on novel disease genes and new disorders. Am J Med Genet C Semin Med Genet 190:425-439 (2022) doi:10.1002/ajmg.c.32012
  Riller Q and Rieux-Laucat F. RASopathies: From germline mutations to somatic and multigenic diseases. Biomed J 44:422-432 (2021) doi:10.1016/j.bj.2021.06.004
  Gao XM et al. Signaling pathways, microenvironment, and targeted treatments in Langerhans cell histiocytosis. Cell Commun Signal 20:195 (2022) doi:10.1186/s12964-022-00917-0
  Pegoraro F et al. Erdheim-Chester disease: a rapidly evolving disease model. Leukemia 34:2840-2857 (2020) doi:10.1038/s41375-020-0944-4
